(E)-4-(ethoxymethylene)-2-phenyloxazol-5(4H)-one
Mus musculus, Comparative Toxicogenomics Database, MeSH C570750

(E)-4-(ethoxymethylene)-2-phenyloxazol-5(4H)-one results in increased expression of protein:
- Il2, Il4ra (PMID 22381623)
